H4C2 (Homo sapiens): relations recorded in NCI Pathway Interaction Database
Pathway Commons derived these pairs by rule from the database's reactions. Any PMIDs belong to those reactions, and may not test the pair.

H4C2 has its state changed by HDAC10 [PMID 8843877, 9139820, 9150135, 9150137, 9651585, 9790534 and 51 more]; HDAC9.